RHOA (ras homolog family member A) (part 2 of 2)
Homo sapiens, CollecTRI2

Regulator class: candidate transcription cofactor
Content: signed links from curated resources and from text mining of abstracts (ExTRI2); counts in brackets are statements of an increase or a decrease

Activated targets, continued:
- SERPINB2: ExTRI2 (2 up, 0 down); PMID 14996729, 12105855
- ACTA1 (actin alpha 1, skeletal muscle): ExTRI2 (6 up, 2 down); PMID 29700112, 18845763, 22127053, 33509264, 19947919, 27457401, 34323621
- MAP3K1: ExTRI2 (4 up, 0 down); PMID 16472679, 21969564, 19074159, 14581471
- AR (androgen receptor): ExTRI2 (2 up, 0 down); PMID 12514133, 15375078
- PFN1: ExTRI2 (2 up, 0 down); PMID 25791356, 32291804, 29238726, 35559994
- ABRA: ExTRI2; PMID 20368814
- RTN4R: ExTRI2 (2 up, 0 down); PMID 37171014, 26884846
- PINK1: ExTRI2; PMID 36201460, 35760846
- CLDN1: ExTRI2; PMID 29635128
- MSR1: ExTRI2; PMID 29142175
- EPHB4: ExTRI2; PMID 29096333
- CASP9: ExTRI2; PMID 29743821
- ANO1: ExTRI2; PMID 34603794
- CAMK2G: ExTRI2; PMID 16565089
- SRFBP1: ExTRI2; PMID 10737003
- CRIP2: ExTRI2; PMID 24674138
- RAP1A: ExTRI2; PMID 24368807
- GATA2: ExTRI2; PMID 21699982
- TNFRSF12A: ExTRI2 (2 up, 0 down); PMID 19629561
- TJP1: ExTRI2 (3 up, 1 down); PMID 23429187, 27109589, 29635128, 24244596, 35451708, 30227623
- LIPG: ExTRI2 (2 up, 0 down); PMID 20045866
- CDH2: ExTRI2 (3 up, 0 down); PMID 29574800, 35804959, 27277835, 20547485, 15281068
- PLCL1: ExTRI2; PMID 22986288, 15322077
- IL21: ExTRI2; PMID 28283529
- GJA3: ExTRI2; PMID 36077498
- GPRC6A: ExTRI2; PMID 16199532

Repressed targets (130):
- AREG (amphiregulin): ExTRI2; PMID 29550478
- CCL5 (C-C motif chemokine ligand 5): ExTRI2 (1 up, 1 down); PMID 34465801, 21600098
- ABCC3 (ATP binding cassette subfamily C member 3): ExTRI2; PMID 18922976
- DGKQ (diacylglycerol kinase theta): ExTRI2 (0 up, 2 down); PMID 10066731, 15164764
- GCG (glucagon): ExTRI2; PMID 35904939, 33357784
- BMAL1 (basic helix-loop-helix ARNT like 1): ExTRI2 (2 up, 2 down); PMID 36975874, 35217644
- MERTK (MER proto-oncogene, tyrosine kinase): ExTRI2; PMID 34440696
- MAP4K4 (mitogen-activated protein kinase kinase kinase kinase 4): ExTRI2 (0 up, 2 down); PMID 36207400
- CDKN1B (cyclin dependent kinase inhibitor 1B): ExTRI2 (1 up, 7 down); PMID 30753603, 15579505, 9841865, 11557735, 16288760, 33246103, 35716954, 25001480 and 6 more
- SOX2 (SRY-box transcription factor 2): ExTRI2 (1 up, 1 down); PMID 26482039, 28007596
- EGFR (epidermal growth factor receptor): ExTRI2 (2 up, 1 down); PMID 15963982, 18505685, 26830684, 30106149, 20140013
- WNT5A (Wnt family member 5A): ExTRI2 (1 up, 1 down); PMID 24351810, 22243225
- PRLR (prolactin receptor): ExTRI2 (0 up, 3 down); PMID 21678418
- SCARB1 (scavenger receptor class B member 1): ExTRI2 (1 up, 1 down); PMID 18981156
- GJA1 (gap junction protein alpha 1): ExTRI2 (1 up, 4 down); PMID 25064462, 31500276, 32070020, 35881407, 26550207
- TRPV4 (transient receptor potential cation channel subfamily V member 4): ExTRI2 (0 up, 3 down); PMID 37353478, 36993766, 37353484
- SCN5A (sodium voltage-gated channel alpha subunit 5): ExTRI2 (2 up, 1 down); PMID 33145656, 24337141
- RAB40B (RAB40B, member RAS oncogene family): ExTRI2 (1 up, 1 down); PMID 27754752
- CDH5 (cadherin 5): ExTRI2 (2 up, 3 down); PMID 30814488, 26529544, 28329735, 19789809, 25262373, 32016689, 28147279
- MYLK (myosin light chain kinase): ExTRI2 (1 up, 1 down); PMID 20181817, 25502110
- TRPV1 (transient receptor potential cation channel subfamily V member 1): ExTRI2; PMID 36115115
- KDR (kinase insert domain receptor): ExTRI2 (1 up, 4 down); PMID 23664862, 35699166, 17277021, 10816419, 27914611
- TSC22D3 (TSC22 domain family member 3): ExTRI2; PMID 22792400
- RIPK1 (receptor interacting serine/threonine kinase 1): ExTRI2; PMID 17872494, 18203846
- KL (klotho): ExTRI2 (0 up, 2 down); PMID 15485693
- PTH1R (parathyroid hormone 1 receptor): ExTRI2; PMID 24840563
- TFRC (transferrin receptor): ExTRI2; PMID 9862750
- PPM1A (protein phosphatase, Mg2+/Mn2+ dependent 1A): ExTRI2; PMID 23988089
- CASP8 (caspase 8): ExTRI2; PMID 22584506
- PTK2B (protein tyrosine kinase 2 beta): ExTRI2 (1 up, 2 down); PMID 21832242, 15861318, 15521546, 17586731
- KATNA1 (katanin catalytic subunit A1): ExTRI2 (0 up, 2 down); PMID 31963385
- SDC2 (syndecan 2): ExTRI2 (1 up, 3 down); PMID 20530678, 24447566
- KLF2 (KLF transcription factor 2): ExTRI2 (1 up, 2 down); PMID 19786564
- BBC3 (BCL2 binding component 3): ExTRI2; PMID 21482669
- IL2 (interleukin 2): ExTRI2 (2 up, 3 down); PMID 17502338, 22736314, 19417207, 17114425, 11465119
- ACAN (aggrecan): ExTRI2 (0 up, 3 down); PMID 35019797, 35945639, 16565087
- TAP1 (transporter 1, ATP binding cassette subfamily B member): ExTRI2; PMID 22510296
- MYCN (MYCN proto-oncogene, bHLH transcription factor): ExTRI2; PMID 36758801
- PDCL3 (phosducin like 3): ExTRI2; PMID 22174782
- ATAT1 (alpha tubulin acetyltransferase 1): ExTRI2; PMID 29497702
- EREG (epiregulin): ExTRI2 (0 up, 2 down); PMID 29129684, 11060289
- MCL1 (MCL1 apoptosis regulator, BCL2 family member): ExTRI2; PMID 24434521
- BRD4 (bromodomain containing 4): ExTRI2; PMID 34024119
- OGT (O-linked N-acetylglucosamine (GlcNAc) transferase): ExTRI2; PMID 36916376
- RND3 (Rho family GTPase 3): ExTRI2 (0 up, 2 down); PMID 35559994, 23762244
- CTH (cystathionine gamma-lyase): ExTRI2; PMID 35694456
- PLCD1 (phospholipase C delta 1): ExTRI2 (0 up, 2 down); PMID 9649803, 18434237
- MAP2K3 (mitogen-activated protein kinase kinase 3): ExTRI2; PMID 33763149
- BGLAP (bone gamma-carboxyglutamate protein): ExTRI2 (0 up, 2 down); PMID 24368139, 23123502, 19113908
- DIAPH3 (diaphanous related formin 3): ExTRI2 (1 up, 1 down); PMID 21699497, 29146911, 24906914
- CHUK (component of inhibitor of nuclear factor kappa B kinase complex): ExTRI2 (0 up, 2 down); PMID 16450390, 14572607
- COL2A1 (collagen type II alpha 1 chain): ExTRI2 (0 up, 2 down); PMID 35019797, 35945639
- TSC2 (TSC complex subunit 2): ExTRI2; PMID 24316235
- RHOC (ras homolog family member C): ExTRI2 (2 up, 4 down); PMID 22661927, 20828398, 15668138, 16715134, 25213860
- TFF1 (trefoil factor 1): ExTRI2; PMID 24096540
- AKT1S1 (AKT1 substrate 1): ExTRI2; PMID 24316235
- CDC25A (cell division cycle 25A): ExTRI2 (0 up, 2 down); PMID 14752278, 14657354
- LEP (leptin): ExTRI2 (1 up, 1 down); PMID 34954233, 16160744, 27746739
- AMIGO3 (adhesion molecule with Ig like domain 3): ExTRI2; PMID 34650403
- CDKN1A (cyclin dependent kinase inhibitor 1A): ExTRI2 (5 up, 12 down); PMID 12874183, 12048257, 9819384, 9841865, 12816757, 11179220, 16407839, 16914531 and 9 more
- KRT19 (keratin 19): ExTRI2 (1 up, 1 down); PMID 15901767
- IKBKB (inhibitor of nuclear factor kappa B kinase subunit beta): ExTRI2; PMID 25502110
- ESR1 (estrogen receptor 1): ExTRI2; PMID 24096540
- ABCA1 (ATP binding cassette subfamily A member 1): ExTRI2 (3 up, 3 down); PMID 20348106, 15817453
- DCTN6 (dynactin subunit 6): ExTRI2 (2 up, 3 down); PMID 15579505, 16288760, 20388806, 22028818, 15627783, 19372585, 35379791
- IBSP (integrin binding sialoprotein): ExTRI2; PMID 15324309, 19113908
- ARHGAP35 (Rho GTPase activating protein 35): ExTRI2; PMID 12606561, 24710857, 16707504
- INF2 (inverted formin 2): ExTRI2; PMID 33232676, 26086034, 27350175
- CD55 (CD55 molecule (Cromer blood group)): ExTRI2; PMID 12386146
- PLAT (plasminogen activator, tissue type): ExTRI2; PMID 21174002
- BCL2L11 (BCL2 like 11): ExTRI2 (1 up, 1 down); PMID 21482669, 29743821
- ARHGAP5 (Rho GTPase activating protein 5): ExTRI2; PMID 34285193
- CSF1R (colony stimulating factor 1 receptor): ExTRI2; PMID 15860730
- IL33 (interleukin 33): ExTRI2; PMID 30216659
- NOS3 (nitric oxide synthase 3): ExTRI2 (5 up, 23 down); PMID 20804742, 15184671, 12727213, 15711333, 11577023, 21052489, 16996686, 12446767 and 12 more
- TNFSF11 (TNF superfamily member 11): ExTRI2 (0 up, 2 down); PMID 20872746, 38022686
- MEFV (MEFV innate immunity regulator, pyrin): ExTRI2 (3 up, 5 down); PMID 37787552, 4597233, 30602502, 32721043, 32120337, 27911947, 27270401
- NOG (noggin): ExTRI2 (0 up, 3 down); PMID 27460990, 28125332
- MLIP (muscular LMNA interacting protein): ExTRI2 (0 up, 2 down); PMID 19372585, 20805359
- SOX9 (SRY-box transcription factor 9): ExTRI2 (0 up, 5 down); PMID 15665004, 16565087, 35019797, 19470758, 35945639, 17050539
- LATS1 (large tumor suppressor kinase 1): ExTRI2; PMID 28232662
- KCNA2 (potassium voltage-gated channel subfamily A member 2): ExTRI2 (1 up, 1 down); PMID 9635436, 19403695
- GDA (guanine deaminase): ExTRI2 (0 up, 2 down); PMID 17670984
- CASP3 (caspase 3): ExTRI2 (2 up, 2 down); PMID 19184980, 22584506, 37925134
- CXCL14 (C-X-C motif chemokine ligand 14): ExTRI2; PMID 25743344
- ARHGAP22 (Rho GTPase activating protein 22): ExTRI2; PMID 21750657
- STAT5A (signal transducer and activator of transcription 5A): ExTRI2; PMID 12529425
- CLDN5 (claudin 5): ExTRI2 (0 up, 2 down); PMID 25262373, 30227623
- ALPP (alkaline phosphatase, placental): ExTRI2 (1 up, 1 down); PMID 22195645, 32841515
- HNF4A (hepatocyte nuclear factor 4 alpha): ExTRI2 (1 up, 1 down); PMID 23529802
- SH3GL2 (SH3 domain containing GRB2 like 2, endophilin A1): ExTRI2; PMID 18505685
- NFIX (nuclear factor I X): ExTRI2 (1 up, 1 down); PMID 30266829, 32183151
- GDF15 (growth differentiation factor 15): ExTRI2 (1 up, 1 down); PMID 21757538
- MMP13 (matrix metallopeptidase 13): ExTRI2; PMID 35106464, 14726536
- DGKB (diacylglycerol kinase beta): ExTRI2 (0 up, 2 down); PMID 10066731, 15164764
- RHOB (ras homolog family member B): ExTRI2 (2 up, 3 down); PMID 29059167, 18524772, 11506860
- KCNJ2 (potassium inwardly rectifying channel subfamily J member 2): ExTRI2; PMID 23893870
- TP53 (tumor protein p53): ExTRI2 (2 up, 3 down); PMID 25623341, 22907703, 26228485, 29255172
- NPY (neuropeptide Y): ExTRI2; PMID 31237372
- TH (tyrosine hydroxylase): ExTRI2 (1 up, 1 down); PMID 29246838, 31237372
- PARD6A (par-6 family cell polarity regulator alpha): ExTRI2 (0 up, 2 down); PMID 23762244
- BMP2 (bone morphogenetic protein 2): ExTRI2 (0 up, 2 down); PMID 35945639, 32184566
- IL10 (interleukin 10): ExTRI2; PMID 22152812
- BOK (BCL2 family apoptosis regulator BOK): ExTRI2; PMID 21482669
- MACC1 (MET transcriptional regulator MACC1): ExTRI2; PMID 31037159
- TNFRSF11B (TNF receptor superfamily member 11b): ExTRI2 (0 up, 3 down); PMID 24840563, 20872746, 38022686
- GJD2 (gap junction protein delta 2): ExTRI2 (1 up, 1 down); PMID 25129107
- SYNPO (synaptopodin): ExTRI2 (0 up, 2 down); PMID 21321315, 22278020
- SLC26A4 (solute carrier family 26 member 4): ExTRI2 (1 up, 3 down); PMID 34101619
- CST5 (cystatin D): ExTRI2; PMID 20223287
- PPARG (peroxisome proliferator activated receptor gamma): ExTRI2 (1 up, 1 down); PMID 28472098, 33670616
- OCLN (occludin): ExTRI2 (1 up, 2 down); PMID 24244596, 33529756, 30227623, 25986488, 11139571
- NTN1 (netrin 1): ExTRI2; PMID 24203571
- FBLN2 (fibulin 2): ExTRI2 (1 up, 2 down); PMID 26207907
- CDH1 (cadherin 1): ExTRI2 (7 up, 9 down); PMID 17178865, 26597882, 19477269, 23376848, 19015318, 25756282, 29574800, 15901767 and 9 more
- MTOR (mechanistic target of rapamycin kinase): ExTRI2 (1 up, 1 down); PMID 20727406, 24316235
- AGTR1 (angiotensin II receptor type 1): ExTRI2 (1 up, 1 down); PMID 11742861
- SNAI1 (snail family transcriptional repressor 1): ExTRI2 (1 up, 1 down); PMID 27250838, 19477269, 27277835
- NR1D1 (nuclear receptor subfamily 1 group D member 1): ExTRI2 (1 up, 1 down); PMID 30872177
- CTSD (cathepsin D): ExTRI2; PMID 24096540
- MAP2K6 (mitogen-activated protein kinase kinase 6): ExTRI2; PMID 33763149
- CSN2 (casein beta): ExTRI2; PMID 21678418
- FASLG (Fas ligand): ExTRI2 (2 up, 4 down); PMID 18084615, 12952848, 26236689
- INS (insulin): ExTRI2 (0 up, 2 down); PMID 25243854
- SPAST (spastin): ExTRI2; PMID 31963385
- POPDC1 (popeye domain cAMP effector 1): ExTRI2; PMID 19628742
- CNTNAP1 (contactin associated protein 1): ExTRI2; PMID 16188938
- HSPA1A (heat shock protein family A (Hsp70) member 1A): ExTRI2; PMID 26193369
- NPHS1 (NPHS1 adhesion molecule, nephrin): ExTRI2; PMID 21321315
- NFATC1 (nuclear factor of activated T cells 1): ExTRI2 (1 up, 1 down); PMID 28920922, 29077264

Targets with no sign in the literature, given a positive sign by the database's default rules (86):
- FMNL1 (formin like 1): ExTRI2; PMID 26083584
- FPR2 (formyl peptide receptor 2): ExTRI2; PMID 33502586
- USO1 (USO1 vesicle transport factor): ExTRI2; PMID 38215280
- CCNE1 (cyclin E1): ExTRI2; PMID 30753603, 33246103
- PRKCD (protein kinase C delta): ExTRI2; PMID 12154081
- CNN1 (calponin 1): ExTRI2; PMID 17258688
- PLOD2 (procollagen-lysine,2-oxoglutarate 5-dioxygenase 2): ExTRI2; PMID 19322910
- CDKN2A (cyclin dependent kinase inhibitor 2A): ExTRI2; PMID 19372585
- DAAM1 (dishevelled associated activator of morphogenesis 1): ExTRI2; PMID 18832009
- PKD1 (polycystin 1, transient receptor potential channel interacting): ExTRI2; PMID 23148218
- RASA1 (RAS p21 protein activator 1): ExTRI2; PMID 26747707, 12606561
- VAV1 (vav guanine nucleotide exchange factor 1): ExTRI2; PMID 36617975
- ACTN4 (actinin alpha 4): ExTRI2; PMID 18773185
- MST1 (macrophage stimulating 1): ExTRI2; PMID 26116501
- ZEB1 (zinc finger E-box binding homeobox 1): ExTRI2; PMID 37722568
- PGK1 (phosphoglycerate kinase 1): ExTRI2; PMID 38136210
- ADAM8 (ADAM metallopeptidase domain 8): ExTRI2; PMID 35106464
- HSP90B1 (heat shock protein 90 beta family member 1): ExTRI2; PMID 17347446
- ITGB2 (integrin subunit beta 2): ExTRI2; PMID 19346499
- MYF5 (myogenic factor 5): ExTRI2; PMID 9658178
- ARF6 (ARF GTPase 6): ExTRI2; PMID 17077126
- MARCKS (myristoylated alanine rich protein kinase C substrate): ExTRI2; PMID 16677610
- SLC22A6 (solute carrier family 22 member 6): ExTRI2; PMID 26846716
- ID3 (inhibitor of DNA binding 3): ExTRI2; PMID 18477564
- MPL (MPL proto-oncogene, thrombopoietin receptor): ExTRI2; PMID 21169922
- ERBB2 (erb-b2 receptor tyrosine kinase 2): ExTRI2; PMID 23792450
- FBXW7 (F-box and WD repeat domain containing 7): ExTRI2; PMID 26458995
- KLF4 (KLF transcription factor 4): ExTRI2; PMID 16632465
- CDC42BPA (CDC42 binding protein kinase alpha): ExTRI2; PMID 11399775
- MAPRE1 (microtubule associated protein RP/EB family member 1): ExTRI2; PMID 18937283
- SERPINB7 (serpin family B member 7): ExTRI2; PMID 37858338
- TPPP (tubulin polymerization promoting protein): ExTRI2; PMID 22328514
- INPPL1 (inositol polyphosphate phosphatase like 1): ExTRI2; PMID 22593208, 33421554
- GH1 (growth hormone 1): ExTRI2; PMID 9077452
- PDHA1 (pyruvate dehydrogenase E1 subunit alpha 1): ExTRI2; PMID 30226812
- F2R (coagulation factor II thrombin receptor): ExTRI2; PMID 16091733
- ARHGAP19 (Rho GTPase activating protein 19): ExTRI2; PMID 29420299
- ARHGAP10 (Rho GTPase activating protein 10): ExTRI2; PMID 21173159
- MYO9B (myosin IXB): ExTRI2; PMID 32692911, 27363609
- FHOD1 (formin homology 2 domain containing 1): ExTRI2; PMID 35103877
- SMARCA4 (SWI/SNF related BAF chromatin remodeling complex subunit ATPase 4): ExTRI2; PMID 12077364
- TAX1BP3 (Tax1 binding protein 3): ExTRI2; PMID 15492812
- TRPC6 (transient receptor potential cation channel subfamily C member 6): ExTRI2; PMID 22155451
- MAPT (microtubule associated protein tau): ExTRI2; PMID 27003208
- TPI1 (triosephosphate isomerase 1): ExTRI2; PMID 35559994
- KCND2 (potassium voltage-gated channel subfamily D member 2): ExTRI2; PMID 19403695
- ARHGDIA (Rho GDP dissociation inhibitor alpha): ExTRI2; PMID 24840563
- CALM3 (calmodulin 3): ExTRI2; PMID 17657162
- ANGPTL4 (angiopoietin like 4): ExTRI2; PMID 24114199, 32103388, 31766605
- RTKN (rhotekin): ExTRI2; PMID 26825171
- NET1 (neuroepithelial cell transforming 1): ExTRI2; PMID 20547485, 29695506
- SLC8A1 (solute carrier family 8 member A1): ExTRI2; PMID 15879517
- ARHGEF3 (Rho guanine nucleotide exchange factor 3): ExTRI2; PMID 25494542
- PHF5A (PHD finger protein 5A): ExTRI2; PMID 32228507
- GRB2 (growth factor receptor bound protein 2): ExTRI2; PMID 35559994
- STAR (steroidogenic acute regulatory protein): ExTRI2; PMID 28498971
- HEPH (hephaestin): ExTRI2; PMID 25072960
- ACLY (ATP citrate lyase): ExTRI2; PMID 32046944
- ARHGEF40 (Rho guanine nucleotide exchange factor 40): ExTRI2; PMID 30929300, 26823019
- MEF2A (myocyte enhancer factor 2A): ExTRI2; PMID 22275376
- NPPB (natriuretic peptide B): ExTRI2; PMID 34147675
- GOLGA2 (golgin A2): ExTRI2; PMID 26083584
- CDH4 (cadherin 4): ExTRI2; PMID 22820501
- IL11 (interleukin 11): ExTRI2; PMID 32165237
- DMTN (dematin actin binding protein): ExTRI2; PMID 18505823
- PDGFB (platelet derived growth factor subunit B): ExTRI2; PMID 24114199, 32103388
- CDK1 (cyclin dependent kinase 1): ExTRI2; PMID 33483472
- ENAH (ENAH actin regulator): ExTRI2; PMID 35559994
- FMNL2 (formin like 2): ExTRI2; PMID 26258642
- POTEF (POTE ankyrin domain family member F): ExTRI2; PMID 24681968
- POLDIP2 (DNA polymerase delta interacting protein 2): ExTRI2; PMID 24872317
- ANGPTL7 (angiopoietin like 7): ExTRI2; PMID 35136015
- CX3CL1 (C-X3-C motif chemokine ligand 1): ExTRI2; PMID 35106464
- CLIC4 (CLIC family member 4): ExTRI2; PMID 19776349
- ARAP2 (ArfGAP with RhoGAP domain, ankyrin repeat and PH domain 2): ExTRI2; PMID 17077126
- ATP6V0D2 (ATPase H+ transporting V0 subunit d2): ExTRI2; PMID 21411727
- ANXA2 (annexin A2): ExTRI2; PMID 22645245
- CCR4 (C-C motif chemokine receptor 4): ExTRI2; PMID 27158755
- LEF1 (lymphoid enhancer binding factor 1): ExTRI2; PMID 30194990
- ARPC2 (actin related protein 2/3 complex subunit 2): ExTRI2; PMID 35559994
- EPHA2 (EPH receptor A2): ExTRI2; PMID 26177500
- KLF5 (KLF transcription factor 5): ExTRI2; PMID 28115390
- RND2 (Rho family GTPase 2): ExTRI2; PMID 24084125
- IGF2 (insulin like growth factor 2): ExTRI2; PMID 17105766
- RND1 (Rho family GTPase 1): ExTRI2; PMID 30797814
- STAT1 (signal transducer and activator of transcription 1): ExTRI2; PMID 15256387
